Organism: Drosophila melanogaster

Components:
Mitofilin (MICOS complex subunit Mic60, UniProt P91928)
CG41128 (UniProt Q8SY69)
Chchd3 (UniProt Q9VA18)
Mic26-27 (UniProt Q9VEY5)
QIL1 (MICOS complex subunit MIC13 homolog QIL1, UniProt Q9VVH3)

Evidence: biological system reconstruction evidence based on inference from background scientific knowledge used in manual assertion (ECO:0005547)
References: PMID 38253420, PMID 32439808, PMID 26477565

Complex: MICOS mitochondrial contact site and cristae organizing system complex, MIC10B variant
Complex Portal accession: CPX-25733
Also called: MICOS complex, MIC10B variant

Required to maintain the folding of the mitochondrial inner membrane into cristae, crista junctions, inner membrane architecture, and the formation of contact sites to the outer mitochondrial membrane.

Gene Ontology: mitochondrial inner membrane (GO:0005743); cristae formation (GO:0042407); mitochondrial crista junction (GO:0044284); MICOS complex (GO:0061617)